Drug: Ombitasvir (USAN/INN)
KEGG drug D10576

Properties
* Formula: C50H67N7O8
* Exact mass: 893.5051
* Mol weight: 894.11

Efficacy
* Antiviral, NS5A inhibitor

Targets
* HCV NS5A

Pathways of the targets
* Viral genome structure (ko03230)
* Viral replication (ko03240)
* Hepatitis C (ko05160)

Class
* Antiviral
* DG03198  Anti-HCV agent
* DG01999  HCV NS5A inhibitor

Classification
* Drug groups > Antiviral > DG03198  Anti-HCV agent > DG01999  HCV NS5A inhibitor > DG01819  Ombitasvir
* Antimicrobials > Antivirals > Genome replication inhibitor > HCV NS5A/NS5B inhibitor

Comment
* Treatment of hepatitis C
* Ombitasvir is metabolized by P-gp.
* Chemical structure group: DG01819

Cross-references
* CAS: 1258226-87-7
* PubChem: 254741538
* ChEBI: 85183
